Pathway figure: Step model of thyroid carcinogenesis
Paper: Role of the Wnt Pathway in Thyroid Cancer. Ana Sastre-Perona, et al. Front Endocrinol (Lausanne). 2012;3:31. PMC3355838, F1
Candidate Homo sapiens genes, from OCR of the figure and alias matching: TP53, CTNNB1, TSHR, BRAF, PTEN

Caption: Step model of thyroid carcinogenesis. This model is based on histological and clinical features as well as on the degree of tumor differentiation. The well-differentiated thyroid follicular cell may give rise to both benign and malignant tumors. Autonomously hyperfunctioning thyroid adenomas are associated with activating mutations in the TSHR or Gαs genes (O’Sullivan et al., ; Parma et al., ). After gaining mutations in different oncogenes and tumor suppressor genes, the differentiated thyroid follicle can also give rise to well-differentiated papillary or follicular carcinomas, poorly differentiated carcinoma, and anaplastic carcinoma. The figure represents a schematic model showing the molecular events involved. Modified from Nikiforov and Nikiforova ().
